fructose-like PTS system EIIC or EIIBC or EIIABC component
KEGG ortholog K11203
Symbol: fryC, frvB

[Functional classification]
* KEGG Orthology (KO) > Brite Hierarchies > Protein families: signaling and cellular processes > Transporters
* Transporters > Phosphotransferase system (PTS) > Enzyme II > Fructose-specific II-like component

[Genes in model organisms]
* Escherichia coli K-12 MG1655: fryC, frvB, frwC

[Cross-references]
* COG: COG1299 COG1445 COG1762
* GO: 0008982
* TC: 4.A.2.1

[References]
* Tchieu JH et al. The complete phosphotranferase system in Escherichia coli. J Mol Microbiol Biotechnol 3:329-46 (2001)
